iYali: Galactose metabolism
Organism: Yarrowia lipolytica
3 reactions and 2 genes.

1. galactokinase, EC 2.7.1.6
   ATP + D-galactose => ADP + alpha-D-galactose 1-phosphate + H+  (cytoplasm)
   Genes: YALI0C13090g
   Note: Reaction included due to orthology and bidirectional BLAST with S. cerevisiae gene, added by getModelFromHomology

2. galactose-1-phosphate uridylyltransferase, EC 2.7.7.12
   alpha-D-galactose 1-phosphate + H+ + UTP => diphosphate + UDP-D-galactose  (cytoplasm)
   Genes: YALI0F23947g
   Note: Reaction included due to orthology and bidirectional BLAST with S. cerevisiae gene, added by getModelFromHomology

3. UDPglucose--hexose-1-phosphate uridylyltransferase, EC 2.7.7.12
   alpha-D-galactose 1-phosphate + UDP-D-glucose <=> D-glucose 1-phosphate + UDP-D-galactose  (cytoplasm)
   Genes: YALI0F23947g
   Note: Reaction included due to orthology and bidirectional BLAST with S. cerevisiae gene, added by getModelFromHomology

Genes: YALI0C13090g, YALI0F23947g